Using activation status of signaling pathways as mechanism-based biomarkers to predict drug sensitivity
Using activation status of signaling pathways as mechanism-based biomarkers to predict drug sensitivity. Alicia Amadoz, et al. Sci Rep. 2015;5:18494. PMC4683444, Figure 4

(A) Drugs (left in green) that act over the different circuits defined by the receptor (in red) and effector (in blue) proteins, respectively. Cell functionalities triggered by the circuits are labeled in pale yellow. The circuits not affected by any of the drugs are dimmed in gray. (B) Specific circuits over which the Paclitaxel drug acts in both Blood and Lung cancer cell lines. The circuits affected trigger survival and apoptosis.

Text mining of the figure suggests these Homo sapiens genes: FASLG, DFFA, BIRC2, BCL2L1, BCL2, NGF, BAD, IL3, CSF2RB, BAX, ATM, TP53, CSF2, AKT3, NTRK1
